Fluorobenzoate degradation in Zea mays
Subsystem of Published model iRS1563, a genome-scale metabolic model of Zea mays. It holds 7 reactions and 9 genes.
The model file names no subsystems; reactions are grouped by the subsystem or pathway that their identifiers have in BiGG, VMH, KEGG or MetaCyc, so a group may be only a fragment of its pathway.

1. O-Acetylhomoserine succinate-lyase (adding cysteine)
   Selenocysteine + O-Acetylhomoserine -> Acetate + H+ + Selenocystathionine  (cytoplasm)
   Genes: (LOC100383438 and LOC103641531) or LOC100279491

2. 2-fluorobenzoate,NADH:oxygen oxidoreductase (1,2-hydroxylating)
   NADH + Oxygen + H+ + 2-Fluorobenzoate <-> NAD+ + 2-Fluorocyclohexadiene-cis,cis-1,2-diol-1-carboxylate  (cytoplasm)
   Genes: LOC103654242 or LOC103649679 or LOC103649679

3. rxn07910
   6 H+ + 6 2-Fluorocyclohexadiene-cis,cis-1,2-diol-1-carboxylate <-> 7 Catechol  (cytoplasm)
   Genes: LOC541913

4. rxn07894
   NAD+ + 4-Fluorocyclohexadiene-cis,cis-1,2-diol -> NADH + H+ + 4-Fluorocatechol  (cytoplasm)

5. 5-fluoromuconolactone lactonohydrolase
   H2O + 5-Fluoromuconolactone -> H+ + 2-Maleylacetate + Hydrofluoric acid  (cytoplasm)
   Genes: GRMZM2G453616

6. 4-fluoromuconolactone lactonohydrolase
   H2O + 4-Fluoromuconolactone -> 2 H+ + 2-Maleylacetate + Hydrofluoric acid  (cytoplasm)
   Genes: GRMZM2G145805 or GRMZM2G145805

7. rxn07911
   6-Fluorocyclohexadiene-cis,cis-1,2-diol-1-carboxylate <-> H+ + 3-Fluorocatechol  (cytoplasm)
   Genes: LOC103646858